One subsystem of Casini2022 - Methanothermobacter marburgensis Marburg (BioModels MODEL2211290003), a genome-scale metabolic model of Methanothermobacter marburgensis str. Marburg: 13 reactions and 32 genes.

1. Ni2+ ABC transporter NikMNOQ (=CbiM1N1O1Q1), EC 3.6.3.24
   ATP [cytosol] + water [cytosol] + Nickel ion, Ni2+_e [extracellular] → ADP [cytosol] + Intracellular proton, H+_c [cytosol] + Nickel ion, Ni2+_c [cytosol] + Phosphate [cytosol]
   Genes: ISG34_01400 and ISG34_01405 and ISG34_01410 and ISG34_01415

2. Co2+ ABC transporter CbiM2N2O2Q2
   ATP [cytosol] + water [cytosol] + Cobalt ion, Co2+_ex [extracellular] → ADP [cytosol] + Cobalt ion, Co2+_c [cytosol] + Intracellular proton, H+_c [cytosol] + Phosphate [cytosol]
   Genes: ISG34_02885 and ISG34_02890 and ISG34_02895 and ISG34_02900

3. Fe2+ ABC transporter FeoAB (GTP)
   water [cytosol] + Guanosine 5'-triphosphate [cytosol] + Iron II ion, Fe2+_e [extracellular] → Iron II ion, Fe2+_c [cytosol] + Phosphate [cytosol] + Guanosine 5'-diphosphate [cytosol] + Intracellular proton, H+_c [cytosol]
   Genes: ISG34_08645 and ISG34_08640

4. Fe2+ ABC transporter FeoAB (ATP)
   ATP [cytosol] + water [cytosol] + Iron II ion, Fe2+_e [extracellular] → ADP [cytosol] + Iron II ion, Fe2+_c [cytosol] + Intracellular proton, H+_c [cytosol] + Phosphate [cytosol]
   Genes: ISG34_08645 and ISG34_08640

5. Mg2+ transporter MgtE
   Magnesium cation, Mg2+_e [extracellular] → Magnesium cation, Mg2+_c [cytosol]
   Genes: ISG34_04950

6. Magnesium transport via ABC system, EC 7.2.2.14
   ATP [cytosol] + water [cytosol] + Magnesium cation, Mg2+_e [extracellular] → ADP [cytosol] + Intracellular proton, H+_c [cytosol] + Magnesium cation, Mg2+_c [cytosol] + Phosphate [cytosol]
   Genes: ISG34_06835

7. PacL: Ca2+ transporter (ATPase), EC 7.2.2.10
   ATP [cytosol] + water [cytosol] + Calcium cation, Ca2+_e [extracellular] → ADP [cytosol] + Calcium cation Ca2+_c [cytosol] + Intracellular proton, H+_c [cytosol] + Phosphate [cytosol]
   Genes: ISG34_06835 or ISG34_00500

8. K+ transporter TrkAH
   Potassium cation, K+_e [extracellular] ⇌ Potassium cation, K+_c [cytosol]
   Genes: ISG34_08145 and ISG34_08140

9. MoO2 minus 4 ABC transporter ModA1B1C1, EC 7.3.2.5
   ATP [cytosol] + water [cytosol] + Molybdate ion, MoO42-_e [extracellular] → ADP [cytosol] + Intracellular proton, H+_c [cytosol] + Molybdate ion, MoO42-_c [cytosol] + Phosphate [cytosol]
   Genes: ISG34_06440 and ISG34_06445 and ISG34_06455

10. WO2 minus 4 ABC transporter ModA2B2C2
   ATP [cytosol] + water [cytosol] + Tungstate, WO42-_e [extracellular] → ADP [cytosol] + Intracellular proton, H+_c [cytosol] + Phosphate [cytosol] + Tungstate, WO42-_c [cytosol]
   Genes: ISG34_04305 and ISG34_04310 and ISG34_04315

11. HPO4 (2-) minus 4 ABC transport system PstABCS1S2/PhoU1U2, EC 7.3.2.1
   ATP [cytosol] + water [cytosol] + Phosphate [extracellular] → ADP [cytosol] + Intracellular proton, H+_c [cytosol] + 2 Phosphate [cytosol]
   Genes: ISG34_01510 and ISG34_01515 and ISG34_01520 and ISG34_01525 and ISG34_01530 and ISG34_01535 and ISG34_01545

12. Zn2+ ABC transporter ZnuABC/ZupT import, EC 3.6.3.5
   ATP [cytosol] + water [cytosol] + Zinc cation, Zn2+_e [extracellular] → ADP [cytosol] + Intracellular proton, H+_c [cytosol] + Phosphate [cytosol] + Zinc cation, Zn2+_c [cytosol]
   Genes: ISG34_04865 and ISG34_04870 and ISG34_04875 and ISG34_04285

13. Zn2+ ABC transporter ZnuABC/ZupT export
   ATP [cytosol] + water [cytosol] + Zinc cation, Zn2+_c [cytosol] → ADP [cytosol] + Intracellular proton, H+_c [cytosol] + Phosphate [cytosol] + Zinc cation, Zn2+_e [extracellular]
   Genes: ISG34_04865 and ISG34_04870 and ISG34_04875 and ISG34_04285

Genes: ISG34_01400, ISG34_01405, ISG34_01410, ISG34_01415, ISG34_02885, ISG34_02890, ISG34_02895, ISG34_02900, ISG34_08645, ISG34_08640, ISG34_04865, ISG34_04870, ISG34_04875, ISG34_04285, ISG34_04950, ISG34_06835, ISG34_00500, ISG34_08145, ISG34_08140, ISG34_06440, ISG34_06445, ISG34_06455, ISG34_04305, ISG34_04310, ISG34_04315, ISG34_01510, ISG34_01515, ISG34_01520, ISG34_01525, ISG34_01530, ISG34_01535, ISG34_01545

Subsystem: Methanogenesis: Ion transport systems